dabrafenib
Homo sapiens, Comparative Toxicogenomics Database, MeSH C561627

Dabrafenib results in decreased activity of protein:
- CYP1A2, CYP2C19, CYP2C8, CYP2C9, CYP3A4, CYP3A5 (PMID 34780725)
- BRAF (PMID 20823850)

Dabrafenib results in decreased phosphorylation of protein:
- MAP2K1, MAP2K2, MAPK1, MAPK3 (PMID 38641160)

Dabrafenib results in increased expression of mRNA:
- ABCC1, ABCG2, CYP3A4 (PMID 34780725)

Dabrafenib results in increased phosphorylation of protein:
- MAPK1, MAPK3 (PMID 31962201)

Dabrafenib results in decreased activity of protein mutant form:
- BRAF (PMID 23237741)

Dabrafenib results in decreased cleavage of protein:
- SREBF1 (PMID 29950559)

Interactions in context:
- betulin affects the reaction [BRAF protein affects the susceptibility to [dabrafenib co-treated with trametinib]] (PMID 29950559)
- BRAF protein affects the susceptibility to dabrafenib (PMID 29950559)
- BRAF protein affects the susceptibility to [dabrafenib co-treated with trametinib] (PMID 29950559)
- [BRAF protein affects the susceptibility to dabrafenib] which affects the cleavage of SREBF1 protein (PMID 29950559)
- BRAF protein mutant form results in increased susceptibility to dabrafenib (PMID 26978007)
- CCND1 protein inhibits the reaction [BRAF protein mutant form results in increased susceptibility to dabrafenib] (PMID 26978007)
- fatostatin affects the reaction [BRAF protein affects the susceptibility to [dabrafenib co-treated with trametinib]] (PMID 29950559)
- MAPK1 protein modified form inhibits the reaction [BRAF protein mutant form results in increased susceptibility to dabrafenib] (PMID 26978007)
- MAPK3 protein modified form inhibits the reaction [BRAF protein mutant form results in increased susceptibility to dabrafenib] (PMID 26978007)
- dabrafenib inhibits the reaction [CYP3A4 protein results in decreased susceptibility to Docetaxel] (PMID 34780725)
- dabrafenib inhibits the reaction [decabromobiphenyl ether results in increased phosphorylation of EGFR protein] (PMID 38641160)
- dabrafenib inhibits the reaction [Polyphosphates results in increased expression of GPT protein] (PMID 27458080)
- dabrafenib inhibits the reaction [Polyphosphates results in increased expression of ICAM1 mRNA] (PMID 27458080)
- dabrafenib inhibits the reaction [Polyphosphates results in increased expression of ICAM1 protein] (PMID 27458080)
- dabrafenib inhibits the reaction [TGFBI protein results in increased expression of ICAM1 protein] (PMID 29042256)
- dabrafenib inhibits the reaction [Polyphosphates results in increased secretion of IL6 protein] (PMID 27458080)
- dabrafenib inhibits the reaction [lipopolysaccharide, Escherichia coli O111 B4 results in increased expression of [ITGAV protein binds to ITGB5 protein]] (PMID 29042256)
- KRAS protein affects the susceptibility to dabrafenib (PMID 27222248)
- [KRAS protein affects the susceptibility to dabrafenib] which affects the expression of TNFRSF10B protein (PMID 27222248)
- [KRAS protein affects the susceptibility to dabrafenib] which affects the phosphorylation of MAPK1 protein (PMID 27222248)
- [KRAS protein affects the susceptibility to dabrafenib] which affects the phosphorylation of MAPK3 protein (PMID 27222248)
- decabromobiphenyl ether inhibits the reaction [dabrafenib results in decreased phosphorylation of MAP2K1 protein] (PMID 38641160)
- decabromobiphenyl ether inhibits the reaction [dabrafenib results in decreased phosphorylation of MAP2K2 protein] (PMID 38641160)
- dabrafenib inhibits the reaction [Polyphosphates results in increased phosphorylation of MAPK1 protein] (PMID 27458080)
- decabromobiphenyl ether inhibits the reaction [dabrafenib results in decreased phosphorylation of MAPK1 protein] (PMID 38641160)
- SRPIN340 inhibits the reaction [dabrafenib results in increased phosphorylation of MAPK1 protein] (PMID 31962201)
- dabrafenib inhibits the reaction [Polyphosphates results in increased phosphorylation of MAPK3 protein] (PMID 27458080)
- decabromobiphenyl ether inhibits the reaction [dabrafenib results in decreased phosphorylation of MAPK3 protein] (PMID 38641160)
- SRPIN340 inhibits the reaction [dabrafenib results in increased phosphorylation of MAPK3 protein] (PMID 31962201)
- dabrafenib inhibits the reaction [decabromobiphenyl ether results in increased phosphorylation of RAF1 protein] (PMID 38641160)
- dabrafenib inhibits the reaction [Polyphosphates results in increased activity of RELA protein] (PMID 27458080)
- dabrafenib inhibits the reaction [Polyphosphates results in increased expression of SELE mRNA] (PMID 27458080)
- dabrafenib inhibits the reaction [Polyphosphates results in increased expression of SELE protein] (PMID 27458080)
- dabrafenib inhibits the reaction [TGFBI protein results in increased expression of SELE protein] (PMID 29042256)
- [SRPIN340 co-treated with dabrafenib] results in decreased phosphorylation of SRSF5 protein (PMID 31962201)
- dabrafenib inhibits the reaction [lipopolysaccharide, Escherichia coli O111 B4 results in increased expression of TGFBI mRNA] (PMID 29042256)
- dabrafenib inhibits the reaction [lipopolysaccharide, Escherichia coli O111 B4 results in increased secretion of TGFBI protein] (PMID 29042256)
- dabrafenib inhibits the reaction [TGFBI protein results in increased expression of VCAM1 protein] (PMID 29042256)
- dabrafenib inhibits the reaction [Polyphosphates results in increased expression of TNF protein] (PMID 27458080)
- dabrafenib inhibits the reaction [Polyphosphates results in increased expression of VCAM1 mRNA] (PMID 27458080)
- dabrafenib inhibits the reaction [Polyphosphates results in increased expression of VCAM1 protein] (PMID 27458080)

Effects on cell and tissue processes:
- dabrafenib inhibits the reaction [TGFBI protein results in decreased actin filament organization], in Human Umbilical Vein Endothelial Cells (PMID 29042256)
- Arsenic Trioxide promotes the reaction [[TVB-3664 co-treated with dabrafenib] results in decreased cell population proliferation], in Melanocytes, Cell Line, Tumor (PMID 37072838)
- betulin affects the reaction [[BRAF protein affects the susceptibility to [dabrafenib co-treated with trametinib]] which affects cell population proliferation], in Skin, Cell Line, Tumor (PMID 29950559)
- betulin affects the reaction [[BRAF protein affects the susceptibility to dabrafenib] which affects cell population proliferation], in Skin, Cell Line, Tumor (PMID 29950559)
- [BRAF protein affects the susceptibility to [dabrafenib co-treated with trametinib]] which affects cell population proliferation, in Skin, Cell Line, Tumor (PMID 29950559)
- [BRAF protein affects the susceptibility to dabrafenib] which affects cell population proliferation, in Skin, Cell Line, Tumor (PMID 29950559)
- fatostatin affects the reaction [[BRAF protein affects the susceptibility to [dabrafenib co-treated with trametinib]] which affects cell population proliferation], in Skin, Cell Line, Tumor (PMID 29950559)
- fatostatin affects the reaction [[BRAF protein affects the susceptibility to dabrafenib] which affects cell population proliferation], in Skin, Cell Line, Tumor (PMID 29950559)
- RSL3 compound promotes the reaction [[TVB-3664 co-treated with dabrafenib] results in decreased cell population proliferation], in Melanocytes, Cell Line, Tumor (PMID 37072838)
- [soraphen A co-treated with dabrafenib] results in decreased cell population proliferation, in Melanocytes, Cell Line, Tumor (PMID 37072838)
- [TVB-3664 co-treated with dabrafenib] results in decreased cell population proliferation, in Melanocytes, Cell Line, Tumor (PMID 37072838)
- [dabrafenib inhibits the reaction [CYP3A4 protein results in decreased susceptibility to Docetaxel]] which results in decreased cellular metabolic process, in Hep G2 Cells (PMID 34780725)
- dabrafenib results in decreased cellular metabolic process, in Caco-2 Cells (PMID 34780725)
- [SRPIN340 co-treated with dabrafenib] results in decreased cellular metabolic process, in Jurkat Cells (PMID 31962201)
- [SRPIN340 co-treated with dabrafenib] results in decreased cellular metabolic process, in T-Lymphocytes, Cell Line, Tumor (PMID 31962201)
- dabrafenib inhibits the reaction [Polyphosphates results in decreased cytoskeleton organization], in Human Umbilical Vein Endothelial Cells, Cells, Cultured (PMID 27458080)
- dabrafenib inhibits the reaction [[TGFBI protein results in increased endothelial cell activation] which results in increased leukocyte adhesion to vascular endothelial cell], in Human Umbilical Vein Endothelial Cells (PMID 29042256)
- dabrafenib inhibits the reaction [[[TGFBI protein results in increased endothelial cell activation] which results in increased leukocyte adhesion to vascular endothelial cell] which results in increased neutrophil migration], in Human Umbilical Vein Endothelial Cells (PMID 29042256)
- dabrafenib inhibits the reaction [Polyphosphates results in increased inflammatory response], in Pulmonary Artery, Endothelial Cells (PMID 27458080)
- [BRAF protein affects the susceptibility to dabrafenib] which affects lipid biosynthetic process, in Skin, Cell Line, Tumor (PMID 29950559)
- dabrafenib results in decreased lipid biosynthetic process, in Skin, Cell Line, Tumor (PMID 29950559)
- [dabrafenib co-treated with trametinib] results in increased lipid catabolic process, in Skin, Cell Line, Tumor (PMID 29950559)
- [dabrafenib co-treated with trametinib] promotes the reaction [TVB-3664 results in decreased membrane organization], in Melanocytes, Cell Line, Tumor (PMID 37072838)
- dabrafenib results in increased negative regulation of cell cycle phase transition, in Thyroid Gland, Cell Line, Tumor (PMID 38641160)
- decabromobiphenyl ether inhibits the reaction [dabrafenib results in increased negative regulation of cell cycle phase transition], in Thyroid Gland, Cell Line, Tumor (PMID 38641160)
- dabrafenib results in increased positive regulation of apoptotic process, in Thyroid Gland, Cell Line, Tumor (PMID 38641160)
- decabromobiphenyl ether inhibits the reaction [dabrafenib results in increased positive regulation of apoptotic process], in Thyroid Gland, Cell Line, Tumor (PMID 38641160)
- dabrafenib inhibits the reaction [TGFBI protein results in increased positive regulation of vascular permeability], in Human Umbilical Vein Endothelial Cells (PMID 29042256)
- dabrafenib inhibits the reaction [Polyphosphates affects regulation of membrane permeability], in Human Umbilical Vein Endothelial Cells, Cells, Cultured (PMID 27458080)
